GPR78 (Homo sapiens): relations recorded in Comparative Toxicogenomics Database

GPR78 is affected by 17beta-estradiol [PMID 31614463]; Arsenic Trioxide [PMID 25258189]; Resveratrol [PMID 23557933]; benzo[a]pyrene [PMID 27901495]; copper(II) sulfate [PMID 19549813]; fonofos [PMID 22847954]; parathion [PMID 22847954]; sunitinib [PMID 31533062]; terbufos [PMID 22847954]; triphenyl phosphate [PMID 28934090].